Reaction: Cyanidin 3-O-beta-D-glucoside (MNXM1099725) + aldehydo-D-glucose (MNXM1364062) = cyanidin 3,7-di-O-beta-D-glucoside (MNXM1370764) + H2O (WATER)
Not balanced or not checked.
Compounds:
- Cyanidin 3-O-beta-D-glucoside (MNXM1099725; sabiorkM:30194)
- aldehydo-D-glucose (MNXM1364062; chebi:42758), C6H12O6, charge 0, SMILES O=C[C@H](O)[C@@H](O)[C@H](O)[C@H](O)CO
- cyanidin 3,7-di-O-beta-D-glucoside (MNXM1370764; chebi:71513), C27H30O16, charge 0, SMILES [O-]C1=CC(O[C@@H]2O[C@H](CO)[C@@H](O)[C@H](O)[C@H]2O)=CC2=[O+]C(C3=CC(O)=C(O)C=C3)=C(O[C@@H]3O[C@H](CO)[C@@H](O)[C@H](O)[C@H]3O)C=C12
- H2O (WATER; mnx:WATER), H2O, charge 0, SMILES [H]O[H]

The same reaction in each source database:
- SABIO-RK: H2O + Cyanidin 3,7-di-O-beta-D-glucoside = Glucose + Cyanidin 3-O-beta-D-glucoside

Names: cyanidin 3-O-glucoside 5-O-glucosyltransferase (acyl-glucose); cyanidin 3-O-glucoside 7-O-glucosyltransferase (acyl-glucose)
EC numbers: 2.4.1.299 (cyanidin 3-O-glucoside 5-O-glucosyltransferase (acyl-glucose)); 2.4.1.300 (cyanidin 3-O-glucoside 7-O-glucosyltransferase (acyl-glucose))
Source identifiers: SABIO-RK 14379
MetaNetX MNXR172258
